EC 4.2.1.18: methylglutaconyl-CoA hydratase

Class: Lyases (EC 4.-.-.-) > Carbon-oxygen lyases (EC 4.2.-.-) > Hydro-lyases (EC 4.2.1.-)
Reaction catalysed:
- (3S)-3-hydroxy-3-methylglutaryl-CoA = 3-methyl-(2E)-glutaconyl-CoA + H2O
Rhea reactions: (3S)-3-hydroxy-3-methylglutaryl-CoA = 3-methyl-(2E)-glutaconyl-CoA + H2O (RHEA:21536)
Pathways recorded on its proteins:
- Amino-acid degradation; L-leucine degradation; (S)-3-hydroxy-3-methylglutaryl-CoA from 3-isovaleryl-CoA (5)

Swiss-Prot proteins (5 in 5 organisms):
- Dictyostelium discoideum (Social amoeba): auh (Q54HG7)
- Homo sapiens (Human): AUH (Q13825)
- Mus musculus (Mouse): Auh (Q9JLZ3)
- Pyricularia oryzae (strain 70-15 / ATCC MYA-4617 / FGSC 8958) (Rice blast fungus) (Magnaporthe oryzae): AUH1 (G4N954)
- Rattus norvegicus (Rat): Auh (F1LU71)
